Glycogen biosynthesis in Rhodopseudomonas palustris (strain ATCC BAA-98 / CGA009)

Class: Glycan biosynthesis

Member: Glycogen synthase, gene glgA (RPA0382), UniProt Q6NCT7, EC 2.4.1.21
  [(1->4)-alpha-D-glucosyl](n) + ADP-alpha-D-glucose = [(1->4)-alpha-D-glucosyl](n+1) + ADP + H(+) [RHEA:18189]
  Function: Synthesizes alpha-1,4-glucan chains using ADP-glucose.
  Evidence for the pathway: by sequence model
Member: 1,4-alpha-glucan branching enzyme GlgB, gene glgB (RPA3644), UniProt Q6N3P9, EC 2.4.1.18
  Transfers a segment of a (1->4)-alpha-D-glucan chain to a primary hydroxy group in a similar glucan chain.
  Function: Catalyzes the formation of the alpha-1,6-glucosidic linkages in glycogen by scission of a 1,4-alpha-linked oligosaccharide from growing alpha-1,4-glucan chains and the subsequent attachment of the oligosaccharide to the alpha-1,6 position.
  Evidence for the pathway: by sequence model
Member: Glucose-1-phosphate adenylyltransferase, gene glgC (RPA0381), UniProt Q6NCT8, EC 2.7.7.27
  alpha-D-glucose 1-phosphate + ATP + H(+) = ADP-alpha-D-glucose + diphosphate [RHEA:12120]
  Function: Involved in the biosynthesis of ADP-glucose, a building block required for the elongation reactions to produce glycogen. Catalyzes the reaction between ATP and alpha-D-glucose 1-phosphate (G1P) to produce pyrophosphate and ADP-Glc.
  Evidence for the pathway: by sequence model
